MNXR104534: 5-Hydroxytryptamine:oxygen 2,3-dioxygenase (indole-decyclizing)

Reaction: H(+) (MNXM1) + formyl-5-hydroxykynurenamine (MNXM53799) = serotonin (MNXM357) + O2 (MNXM735438)
Mass and charge balanced.
Compounds:
- H(+) (MNXM1; mnx:PROTON), H, charge 1, SMILES [H+]
- formyl-5-hydroxykynurenamine (MNXM53799; chebi:28736), C10H12N2O3, charge 0, SMILES NCCC(=O)C1=C(NC=O)C=CC(O)=C1
- serotonin (MNXM357; chebi:350546), C10H13N2O, charge 1, SMILES [NH3+]CCC1=CNC2=C1C=C(O)C=C2
- O2 (MNXM735438; chebi:15379), O2, charge 0, SMILES O=O
EC numbers: 1.13.11.52 (indoleamine 2,3-dioxygenase)

The same reaction in each source database:
- BiGG SRTN23OX (5-Hydroxytryptamine:oxygen 2,3-dioxygenase (indole-decyclizing)): Formyl-5-hydroxykynurenamine = O2 O2 + Serotonin
- KEGG R02909 (5-hydroxytryptamine:oxygen 2,3-dioxygenase (indole-decyclizing)): Serotonin + Oxygen <=> Formyl-5-hydroxykynurenamine
- SABIO-RK 2769: O2 + Serotonin = Formyl-5-hydroxykynurenamine
- ModelSEED rxn02082 (5-hydroxytryptamine:oxygen 2,3-dioxygenase (indole-decyclizing); R02909): O2 + Serotonin = Formyl-5-hydroxykynurenamine
- VMH SRTN23OX: O2 + Serotonin => Formyl-5-hydroxykynurenamine
